MNXR196662: cellulose 1,4-beta-cellobiosidase (non-reducing end)

Reaction: D-cellotetraose + H2O = 2 beta-cellobiose
Mass and charge balanced.
EC numbers: 3.2.1.91 (cellulose 1,4-beta-cellobiosidase (non-reducing end))

The same reaction in each source database:
- ModelSEED rxn22766 (cellulose 1,4-beta-cellobiosidase (non-reducing end); RXN-12305.c): H2O + Cellotetraose = 2 beta-Cellobiose
